GTF2E2: pathway-derived functional interactions
Reactome functional interaction network. Organism: Homo sapiens.

GTF2E2 acts on [catalysis, same complex, shared input] ELL, ELL2, ELL3, ICE1, ICE2, INTS1, INTS10, INTS11, INTS12, INTS13, INTS14, INTS2, INTS3, INTS4, INTS5, INTS6, INTS7, INTS8, INTS9, NABP1, NABP2, ZC3H8.
GTF2E2 is acted on by [activation] PCF11, SSU72, SUPT4H1, SUPT5H.
GTF2E2 is acted on by [catalysis, same complex, shared input] CCNH, CDK7, ERCC2, ERCC3, GTF2F1, GTF2F2, GTF2H1, GTF2H2, GTF2H3, GTF2H4, GTF2H5, MNAT1, POLR2A, POLR2B, POLR2C, POLR2D, POLR2E, POLR2F, POLR2G, POLR2H, POLR2I, POLR2J, POLR2K, POLR2L.
GTF2E2 is functionally linked, without direction, to [same complex, shared input] CCNK, CCNT1, CCNT2, CDK9, GTF2A1, GTF2A2, GTF2B, NCBP1, NCBP2, PHAX, POU2F1, POU2F2, RPAP2, RPRD1A, RPRD1B, RPRD2, SNAPC1, SNAPC2, SNAPC3, SNAPC4, SNAPC5, SP1, SRRT, TAF1, TAF10, TAF11, TAF12, TAF13, TAF15, TAF1L, TAF2, TAF3, TAF4, TAF4B, TAF5, TAF6, TAF7, TAF8, TAF9, TAF9B, TBP, ZNF143.
GTF2E2 is functionally linked, without direction, to [same complex] GTF2E1.